The 5'-AMP-activated protein kinase (AMPK) Family (TC 8.A.104)

Transporter Classification Database family. Class 8: Accessory Factors Involved in Transport; subclass 8.A: Auxiliary transport proteins. Superfamily: Protein Kinase (PK) Superfamily.

The 5'-AMP-activated protein kinase (AMPK) Family

This family includes the catalytic subunits of AMP-activated protein kinases (AMPK), energy sensor protein kinases that play key roles in regulating cellular energy metabolism. Some of these proteins include an N-terminal PKc-like superfamily domain and a C-terminal AMPKA_C-like domain, but other members have only the N-terminal PKc domain. In response to reduction of intracellular ATP levels, AMPK activates energy-producing pathways and inhibits energy-consuming processes in mammals (Egan et al. 2011). It acts as a key regulator of glucose homeostasis in liver by phosphorylating CRTC2/TORC2, leading to CRTC2/TORC2 sequestration in the cytoplasm (McGee et al. 2008). It also phosphorylates CFTR, EEF2K, KLC1, NOS3 and SLC12A1 (Hallows et al. 2003). It plays a role in the differential regulation of pro-autophagy (composed of PIK3C3, BECN1, PIK3R4 and UVRAG or ATG14) and non-autophagy (composed of PIK3C3, BECN1 and PIK3R4) complexes in response to glucose starvation, and can inhibit the non-autophagy complex by phosphorylating PIK3C3 while activating the pro-autophagy complex by phosphorylating BECN1.

A review summarizes the role of AMPK in the regulation of renal epithelial transport, updates the growing list of AMPK transport protein targets and discusses the regulatory mechanisms involved (Pastor-Soler and Hallows 2012). It couples membrane transport to the metabolic status of epithelial tissues like the kidney. AMPK is also involved in the coordination of hormonal, inflammatory, and other cellular stress pathway signals to produce an integrated effect on tubular transport (Pastor-Soler and Hallows 2012). Mackenzie and Elliott 2014 review the roll of AMPK in glucose uptake and focus on a mechanism that operates via an insulin-dependent pathway. Doxorubicin-induced cardiotoxicity through SIRT1 (AMPK) loss potentiates overproduction of exosomes in cardiomyocytes (Zhang et al. 2024).